Automatic matches of the figure's words to Homo sapiens gene names (unchecked): EGFR, TSC1, FOXO3, RHEB, FAS, MTOR, ACLY, EIF4E, SCAP

Paper: PMC5593680
Pathway figure: Targeting metabolism and AMP-activated kinase with metformin to sensitize non-small cell lung cancer (NSCLC) to cytotoxic therapy: translational biology and rationale for current clinical trials
